Deregulation of the canonical Wnt/Beta-catenin signalling pathway during CRC treatment
Regulation of signal transduction pathways in colorectal cancer: implications for therapeutic resistance. Yeelon Yeoh, et al. PeerJ. 2021;9:e12338. PMC8544255, F3

Left-hand-side of the figure describes signalling events in the absence of the Wnt signal (OFF). Right-hand-side of the figure describes signalling events in the presence of the Wnt signal (ON). Region highlighted blue represents Wnt target genes that regulate the biological processes of CRC cells treated with drug therapy.

Candidate Homo sapiens genes, from OCR of the figure and alias matching: APC, LRP6, LRP5, USP22, BCL9, CTNNB1, CRNDE, BCL2
